BSN (Homo sapiens): relations recorded in Comparative Toxicogenomics Database
This database curates links between chemicals and genes. Its gene-to-gene pairs are inferred by rule, often only because both genes are linked to the same chemical, so the cited papers may not show a direct effect.

BSN has its expression controlled by TP53 [PMID 19363521].
BSN is affected by 17beta-estradiol [PMID 31614463]; 2-methylcholine [PMID 21179406]; 5-aza-2'-deoxycytidine [PMID 19363521]; Arsenic [PMID 25304211]; N(alpha)-methyl-L-tryptophan [PMID 31054353]; O-methyleugenol [PMID 32234424]; aflatoxin B1 [PMID 30157460]; benzo[a]pyrene [PMID 22316170, 26001963, 26238291, 27901495, 30157460]; benzo[e]pyrene [PMID 30157460]; bisphenol A [PMID 24901218, 30816183]; cadmium atom [PMID 35301059]; dicrotophos [PMID 28302478]; doxorubicin [PMID 29803840]; estrogen [PMID 15473135]; genistein [PMID 22228119]; methapyrilene [PMID 30157460]; paracetamol [PMID 29067470, 33387578]; quercetin [PMID 21632981]; sunitinib [PMID 31533062]; tunicamycin [PMID 29453283].